An enzyme

## Reaction
  Preferential cleavage in neurotensin: Pro10!Tyr

This enzyme is neurolysin.
EC 3.4.24.16
Class: Hydrolases > Acting on peptide bonds (peptidases) > Metalloendopeptidases
Also called: neurotensin endopeptidase; endopeptidase 24.16; endo-oligopeptidase B (proline-endopeptidase)

## Comment
  No absolute requirement for a prolyl bond: the enzyme acts on some peptides, such as dynorphin 1-8, that do not contain proline, and does not act on some others that do. In peptidase family M3 (thimet oligopeptidase family)

## Orthologs
  neurolysin (NLN, K01393): human NLN

## History
  EC 3.4.24.16 created 1989

## References
  Checler F et al. Purification and characterization of a novel neurotensin-degrading peptidase from rat brain synaptic membranes. J Biol Chem 261:11274-81 (1986) PMID:3525564
  Barelli H et al. Peripheral inactivation of neurotensin. Isolation and characterization of a metallopeptidase from rat ileum. Eur J Biochem 175:481-9 (1988) PMID:3409880
  Checler F et al. Tissue distribution of a novel neurotensin-degrading metallopeptidase. An immunological approach using monospecific polyclonal antibodies. Biochem J 257:549-54 (1989) PMID:2649078
